Acyl-coenzyme A diphosphatase FITM2 (gene FITM2, UniProt Q8N6M3, HMDBP12114); also called Fat storage-inducing transmembrane protein 2, Fat-inducing protein 2

Organism: Homo sapiens
EC: 3.6.1.-
Specific function: Fatty acyl-coenzyme A (CoA) diphosphatase that hydrolyzes fatty acyl-CoA to yield acyl-4'-phosphopantetheine and adenosine 3',5'-bisphosphate (PubMed:32915949) (By similarity). Preferentially hydrolyzes unsaturated long-chain acyl-CoA substrates such as oleoyl-CoA/(9Z)-octadecenoyl-CoA and arachidonoyl-CoA/(5Z,8Z,11Z,14Z)-eicosatetraenoyl-CoA in the endoplasmic reticulum (ER) lumen (PubMed:32915949) (By similarity). This catalytic activity is required for maintaining ER structure and for lipid droplets (LDs) biogenesis, which are lipid storage organelles involved in maintaining lipid and energy homeostasis (PubMed:18160536, PubMed:32915949) (By similarity). Directly binds to diacylglycerol (DAGs) and triacylglycerol, which is also important for LD biogenesis (By similarity). May support directional budding of nacent LDs from the ER into the cytosol by reducing DAG levels at sites of LD formation (By similarity). Plays a role in the regulation of cell morphology and cytoskeletal organization (PubMed:21834987) (By similarity).
Domains: Scs3p (PF10261)

Associated metabolites
Diacylglycerol

Gene Ontology
Biological process: positive regulation of sequestering of triglyceride; cytoskeleton organization; cellular triglyceride homeostasis; sequestering of triglyceride; phospholipid biosynthetic process; regulation of triglyceride biosynthetic process; regulation of cell morphogenesis; lipid droplet organization; lipid droplet formation; lipid homeostasis; fatty-acyl-CoA catabolic process; lipid storage
Cellular component: endoplasmic reticulum membrane; integral to endoplasmic reticulum membrane
Molecular function: diacylglycerol binding; triglyceride binding; CoA pyrophosphatase activity

References
PMID 15489334, PMID 11780052, PMID 18160536, PMID 21834987, PMID 32915949, PMID 28067622, PMID 30214770, PMID 30288795